Integrin alpha-V (gene ITGAV, UniProt P80746, BMDBP02793)

Organism: Bos taurus
Type: enzyme
General function: Involved in calcium ion binding
Specific function: The alpha-V (ITGAV) integrins are receptors for vitronectin, cytotactin, fibronectin, fibrinogen, laminin, matrix metalloproteinase-2, osteopontin, osteomodulin, prothrombin, thrombospondin, TGFB1 and vWF. They recognize the sequence R-G-D in a wide array of ligands. Alpha-V integrins may play a role in embryo implantation, angiogenesis and wound healing (By similarity). ITGAV:ITGB3 binds to fractalkine (CX3CL1) and may act as its coreceptor in CX3CR1-dependent fractalkine signaling. ITGAV:ITGB3 binds to NRG1 (via EGF domain) and this binding is essential for NRG1-ERBB signaling. ITGAV:ITGB3 binds to FGF1 and this binding is essential for FGF1 signaling. ITGAV:ITGB3 binds to FGF2 and this binding is essential for FGF2 signaling. ITGAV:ITGB3 binds to IGF1 and this binding is essential for IGF1 signaling. ITGAV:ITGB3 binds to IGF2 and this binding is essential for IGF2 signaling. ITGAV:ITGB3 binds to IL1B and this binding is essential for IL1B signaling. ITGAV:ITGB3 binds to PLA2G2A via a site (site 2) which is distinct from the classical ligand-binding site (site 1) and this induces integrin conformational changes and enhanced ligand binding to site 1. ITGAV:ITGB3 and ITGAV:ITGB6 act as a receptor for fibrillin-1 (FBN1) and mediate R-G-D-dependent cell adhesion to FBN1 (By similarity). Integrin alpha-V/beta-6 or alpha-V/beta-8 (ITGAV:ITGB6 or ITGAV:ITGB8) mediates R-G-D-dependent release of transforming growth factor beta-1 (TGF-beta-1) from regulatory Latency-associated peptide (LAP), thereby playing a key role in TGF-beta-1 activation (By similarity).

Associated metabolites
Calcium